Text mining of the figure suggests these Homo sapiens genes: LPL, INSR, MTOR

Caption: The metabolic characteristics of a low-carnitine zebrafish model. Purple arrows represent as the lipid metabolism flow, green arrows represent as the glucose metabolism flow; orange arrows represent as the protein metabolism, black arrows represent as the ATP produced from the acetyl-CoA; the red arrows represent as the changes in metabolic pathway.
Paper: Inhibited Carnitine Synthesis Causes Systemic Alteration of Nutrient Metabolism in Zebrafish. Jia-Min Li, et al. Front Physiol. 2018;9:509. PMC5954090, F7
Pathway figure: The metabolic characteristics of a low-carnitine zebrafish model
